EC 5.4.99.B4: 23S rRNA pseudouridine(helix 69) synthase (BRENDA)
Reaction: 23S rRNA(helix 69) uridine = 23S rRNA(helix 69) pseudouridine
Class: Isomerases > Intramolecular transferases > Transferring other groups
Synonyms: Cbf5, Cbf5 homolog, HVO 2493, pseudouridine synthase, PSI synthase, Rlu, RluD

Kipper, K.; Sild, S.; Hetenyi, C.; Remme, J.; Liiv, A. Pseudouridylation of 23S rRNA helix 69 promotes peptide release by release factor RF2 but not by release factor RF1 (2011), Biochimie, 93, 834-844.
Organisms: Escherichia coli
Substrates and products: 23S rRNA uridine -> 23S rRNA pseudouridine (RluD is a helix 69-specific enzyme. The yield of pseudouridylation by RluD is 2.1 pseudouridines formed in helix 69 of 23S rRNA)
Purification: Ni-agarose column chromatography
Names used: pseudouridine synthase; RluD

Sato, T.; Iino, T. Genetic analyses of the antibiotic resistance of Bifidobacterium bifidum strain Yakult YIT 4007 (2010), Int. J. Food Microbiol., 137, 254-258.
Organisms: Bifidobacterium bifidum, Bifidobacterium bifidum Yakult YIT 4001, no activity in Bifidobacterium bifidum strain Yakult YIT 4007
Protein: rluD (D4AH69) [Bifidobacterium bifidum, Bifidobacterium bifidum Yakult YIT 4001]
Natural substrates and products: 23S rRNA uridine -> 23S rRNA pseudouridine [Bifidobacterium bifidum, Bifidobacterium bifidum Yakult YIT 4001]
Names used: pseudouridine synthase [Bifidobacterium bifidum]; RluD [Bifidobacterium bifidum]

O’Connor, M.; Gregory, S.T. Inactivation of the RluD pseudouridine synthase has minimal effects on growth and ribosome function in wild-type Escherichia coli and Salmonella enterica (2011), J. Bacteriol., 193, 154-162.
Organisms: Escherichia coli, Salmonella enterica
Protein: serovar typhimurium [Salmonella enterica]
Substrates and products: 23S rRNA uridine -> 23S rRNA pseudouridine (pseudouridine synthase is responsible for the pseudouridine modifications at positions 1911, 1915, and 1917 in helix 69 of 23S rRNA) [Escherichia coli, Salmonella enterica]
Function: malfunction (inactivation of the RluD pseudouridine synthase has minimal effects on growth and ribosome function) [Salmonella enterica]; malfunction (inactivation of the RluD pseudouridine synthase has minimal effects on growth and ribosome function. Deletion of rluD is associated with extremely slow growth, increased readthrough of stop codons, and defects in 50S ribosomal subunit assembly and 30S-50S subunit association) [Escherichia coli]
Names used: pseudouridine synthase [Escherichia coli, Salmonella enterica]; Rlu [Escherichia coli, Salmonella enterica]

Ero, R.; Leppik, M.; Liiv, A.; Remme, J. Specificity and kinetics of 23S rRNA modification enzymes RlmH and RluD (2010), RNA, 16, 2075-2084.
Organisms: Escherichia coli
Substrates and products: 23S rRNA uridine -> 23S rRNA pseudouridine (RluD isomerizes all three uridines (U1911, U1915, and U1917) in the stemloop 69 of 23S rRNA to pseudouridines); 50S ribosomal subunit -> ?; 50S rRNA uridine -> 50S rRNA pseudouridine
KM: 0.00098 mM for 50S ribosomal subunit (His-tagged enzyme, in 50 mM Tris/HCl at pH 8.0, 100 mM NH4Cl, 10 mM MgCl2, and 1 mM dithiothreitol, at 37°C)
kcat: 0.033 s-1 for 50S ribosomal subunit (His-tagged enzyme, in 50 mM Tris/HCl at pH 8.0, 100 mM NH4Cl, 10 mM MgCl2, and 1 mM dithiothreitol, at 37°C)
kcat/KM: 33.5 mM-1 s-1 for 50S ribosomal subunit (His-tagged enzyme, in 50 mM Tris/HCl at pH 8.0, 100 mM NH4Cl, 10 mM MgCl2, and 1 mM dithiothreitol, at 37°C)
Names used: pseudouridine synthase; RluD

Blaby, I.K.; Majumder, M.; Chatterjee, K.; Jana, S.; Grosjean, H.; de Crecy-Lagard, V.; Gupta, R. Pseudouridine formation in archaeal RNAs: The case of Haloferax volcanii (2011), RNA, 17, 1367-1380.
Organisms: Haloferax volcanii, Haloferax volcanii DSM 3757, Haloferax volcanii H26
Protein: cbf5 (D4GTP8) [Haloferax volcanii, Haloferax volcanii DSM 3757]
Natural substrates and products: pseudouridylation of Haloferax volcanii 23S rRNA is Cbf5-mediated [Haloferax volcanii, Haloferax volcanii DSM 3757]
Substrates and products: 23S rRNA uridine -> 23S rRNA pseudouridine (Cbf5 is needed for pseudouridylation of the large subunit rRNA residues) [Haloferax volcanii, Haloferax volcanii H26]
Function: malfunction (deletion of cbf5 does not lead to any obvious phenotype, the Cbf5-deleted strain of Haloferax volcanii completely lacks pseudouridine at positions 1940, 1942, 2605, and 2591 of its 23S rRNA, and contains reduced steady-state levels of some box H/ACA RNAs) [Haloferax volcanii]; malfunction (cbf5 deletion reduces the amounts of guide box H/ACA RNAs) [Haloferax volcanii]; physiological function (the Cbf5 homolog (HVO 2493) is not essential in Haloferax volcanii. Cbf5 is not needed for most of the tRNA pseudouridine residues of Haloferax volcanii) [Haloferax volcanii]; physiological function (the enzyme Cbf5 is responsible for making pseudouridine at multiple positions of the large subunit of rRNA) [Haloferax volcanii]
Names used: Cbf5 [Haloferax volcanii]; Cbf5 homolog [Haloferax volcanii]; HVO 2493 [Haloferax volcanii]; pseudouridine synthase [Haloferax volcanii]; PSI synthase [Haloferax volcanii]

Kamalampeta, R.; Kothe, U. Archaeal proteins Nop10 and Gar1 increase the catalytic activity of Cbf5 in pseudouridylating tRNA (2012), Sci. Rep., 2, 663.
Organisms: Pyrococcus furiosus
Activators (+): Gar1 (the activity of Cbf5 is enhanced by protein Gar1 (increases Cbf5's affinity for tRNA, and also directly enhances Cbf5's catalytic activity by increasing the kcat of the reaction)); Nop10 (the activity of Cbf5 is enhanced by protein Nop10 (increases Cbf5's affinity for tRNA, and also directly enhances Cbf5's catalytic activity by increasing the kcat of the reaction))
Function: physiological function (the enzyme usually acts in a guide RNA-dependent manner as part of H/ACA small ribonucleoproteins, however, archaeal Cbf5 can also act independently of guide RNA in modifying uridine 55 in tRNA)
Cloning: expressed in Escherichia coli Rosetta 2(DE3) cells
Purification: Ni2+ Sepharose column chromatography and Superdex 75 gel filtration
Names used: Cbf5; pseudouridine synthase